Pathway: chorismate biosynthesis
Organism: Arabidopsis thaliana (Mouse-ear cress)

Class: Metabolic intermediate biosynthesis

Sub-pathway: chorismate from D-erythrose 4-phosphate and phosphoenolpyruvate
Step 1 of 7: Phospho-2-dehydro-3-deoxyheptonate aldolase 1, chloroplastic, gene DHS1 (At4g39980), UniProt P29976, EC 2.5.1.54
  D-erythrose 4-phosphate + phosphoenolpyruvate + H2O = 7-phospho-2-dehydro-3-deoxy-D-arabino-heptonate + phosphate [RHEA:14717]
  Location: Plastid, chloroplast
Step 1 of 7: Phospho-2-dehydro-3-deoxyheptonate aldolase 2, chloroplastic, gene DHS2 (At4g33510), UniProt Q00218, EC 2.5.1.54
  D-erythrose 4-phosphate + phosphoenolpyruvate + H2O = 7-phospho-2-dehydro-3-deoxy-D-arabino-heptonate + phosphate [RHEA:14717]
  Location: Plastid, chloroplast
Step 2 of 7: 3-dehydroquinate synthase, chloroplastic, gene DHQS (At5g66120), UniProt Q8VYV7, EC 4.2.3.4
  7-phospho-2-dehydro-3-deoxy-D-arabino-heptonate = 3-dehydroquinate + phosphate [RHEA:21968]
  Cofactors: a divalent metal cation, NAD(+)
  Location: Plastid, chloroplast
Step 3 of 7: Bifunctional 3-dehydroquinate dehydratase/shikimate dehydrogenase, chloroplastic, gene EMB3004 (At3g06350), UniProt Q9SQT8, EC 4.2.1.10, 1.1.1.25
  3-dehydroquinate => 3-dehydroshikimate + H2O [RHEA:21096] PMID:16784230
  3-dehydroshikimate + NADPH + H(+) => shikimate + NADP(+) [RHEA:17737] PMID:16784230
  Location: Plastid, chloroplast
  Evidence for the pathway: curator inference
Step 4 of 7: Bifunctional 3-dehydroquinate dehydratase/shikimate dehydrogenase, chloroplastic, gene EMB3004 (At3g06350), UniProt Q9SQT8, EC 4.2.1.10, 1.1.1.25
  3-dehydroquinate => 3-dehydroshikimate + H2O [RHEA:21096] PMID:16784230
  3-dehydroshikimate + NADPH + H(+) => shikimate + NADP(+) [RHEA:17737] PMID:16784230
  Location: Plastid, chloroplast
  Function: Bifunctional dehydroquinate dehydratase-shikimate dehydrogenase enzyme that catalyzes two steps in the chorismate biosynthesis pathway.
  Evidence for the pathway: curator inference
Step 5 of 7: Shikimate kinase 1, chloroplastic, gene SK1 (At2g21940), UniProt Q9SJ05, EC 2.7.1.71
  shikimate + ATP = 3-phosphoshikimate + ADP + H(+) [RHEA:13121] PMID:21520319
  Cofactors: Mg(2+)
  Location: Plastid, chloroplast
Step 5 of 7: Shikimate kinase 2, chloroplastic, gene SK2 (At4g39540), UniProt Q8GY88, EC 2.7.1.71
  shikimate + ATP = 3-phosphoshikimate + ADP + H(+) [RHEA:13121] PMID:21520319
  Cofactors: Mg(2+)
  Regulation: Inactivated by heat (37 degrees Celsius).
  Location: Plastid, chloroplast
  Function: Catalyzes the specific phosphorylation of the 3-hydroxyl group of shikimic acid using ATP as a cosubstrate.
Step 6 of 7: 3-phosphoshikimate 1-carboxyvinyltransferase, chloroplastic, gene At2g45300, UniProt P05466, EC 2.5.1.19
  3-phosphoshikimate + phosphoenolpyruvate => 5-O-(1-carboxyvinyl)-3-phosphoshikimate + phosphate [RHEA:21256]
  Location: Plastid, chloroplast
  Evidence for the pathway: by similarity
Step 7 of 7: Chorismate synthase, chloroplastic, gene EMB1144 (At1g48850), UniProt P57720, EC 4.2.3.5
  5-O-(1-carboxyvinyl)-3-phosphoshikimate = chorismate + phosphate [RHEA:21020]
  Cofactors: FMNH2
  Location: Plastid, chloroplast
